Organism: Homo sapiens

Steps:

Step 1. Ligation
Reaction: Orthophosphate + L-Glutamine + ADP <=> L-Glutamic acid + NH3 + ATP
Takes place in: cell
Enzyme or catalyst: GLUL

Participating genes (1): GLUL

Name of the pathway: ATP + L-Glutamic acid + NH3 = ADP + L-Glutamine + Orthophosphate ( Arginine and Proline metabolism )
INOH (Pathway Commons 12) MI0020686